3(1)-Hydroxy-L-isoleucine
KEGG compound C22300

Reactions
- L-Isoleucine + 2-Oxoglutarate + Oxygen <=> 3(1)-Hydroxy-L-isoleucine + Succinate + CO2 (R12650, EC 1.14.11.74)
- 3(1)-Hydroxy-L-isoleucine + 2-Oxoglutarate + Oxygen <=> (4S)-31,4-Dihydroxy-L-isoleucine + Succinate + CO2 (R12651, EC 1.14.11.75)
